desferrioxamine B biosynthesis (MetaCyc pathway; reactions matched in BKMS-react)

1. L-lysine = cadaverine + CO2
   enzyme: ornithine decarboxylase (EC 4.1.1.17) [Homo sapiens ODC1; Mus musculus Odc1; Saccharomyces cerevisiae S288C SPE1; Escherichia coli K-12 speC, speF]; lysine decarboxylase (EC 4.1.1.18) [Escherichia coli K-12 ldcC, cadA]; arginine decarboxylase (EC 4.1.1.19) [Escherichia coli K-12 adiA, speA; Arabidopsis thaliana ADC1, ADC2; Bacillus subtilis subsp. subtilis str. 168 speA]; adenosylmethionine decarboxylase (EC 4.1.1.50) [Homo sapiens AMD1; Mus musculus Amd1, Amd2; Saccharomyces cerevisiae S288C SPE2; Escherichia coli K-12 speD; Arabidopsis thaliana SAMDC1, SAMDC2, SAMDC3, SAMDC4; Bacillus subtilis subsp. subtilis str. 168 speH]; diaminobutyrate decarboxylase (EC 4.1.1.86); lysine/ornithine carboxy-lyase (EC 4.1.1.B12)
   note: natural substrates
   ids: KEGG R00462; MetaCyc LYSDECARBOX-RXN; SABIO-RK 899; BRENDA BR6435
2. acetyl-CoA + (5-hydroxyamine)pentan-1-amine = CoA + N-(5-aminopentyl)-N-hydroxyacetamide
   enzyme: N6-hydroxylysine N-acetyltransferase (EC 2.3.1.102); no enzyme assigned
   note: natural substrates
   ids: MetaCyc RXN-10999; BRENDA BS320253
3. cadaverine + dioxygen + reduced two electron carrier = N-hydroxycadaverine + H2O + oxidized electron carrier + H+
   enzyme: no enzyme assigned
   note: natural substrates, generic
   ids: MetaCyc RXN-10995
4. N-hydroxycadaverine + succinyl-CoA = N-hydroxy-N-succinylcadaverine + coenzyme A
   enzyme: no enzyme assigned
   note: natural substrates
   ids: MetaCyc RXN-10996
5. N-hydroxy-N-succinylcadaverine + N-hydroxy-N-acetylcadaverine + ATP = H+ + desferrioxamine B + AMP + diphosphate + H2O
   enzyme: no enzyme assigned
   note: natural substrates
   ids: MetaCyc RXN-11001
Gene names in square brackets are Swiss-Prot proteins with that EC number.